Organism: Homo sapiens

Regulation collected from pathway and interaction resources:
1. Signalling regulators without a cited paper, each activates [this gene product]: BMP2K, CLK2, FGFR2, STK17A [Wang]

Intercellular roles and location: intracellular

Target: ZNF784
Identifier: Q8NCA9
Protein name: Zinc finger protein 784